EC 3.1.4.46: glycerophosphodiester phosphodiesterase (BRENDA) (part 2 of 2)

Corda, D.; Mosca, M.; Ohshima, N.; Grauso, L.; Yanaka, N.; Mariggio, S. The emerging physiological roles of the glycerophosphodiesterase family (2014), FEBS J., 281, 998-1016.
Organisms: Agrobacterium tumefaciens, Bacillus pumilus, Bacillus pumilus DSM 27, Caldanaerobacter subterraneus subsp. tengcongensis, Mus musculus, Musca domestica, Plasmodium falciparum, Rattus norvegicus, Thermotoga maritima, Arabidopsis thaliana, Bacillus subtilis, Borrelia hermsii, Escherichia coli, Haemophilus influenzae, Haemophilus influenzae DSM 11121, Homo sapiens, Klebsiella aerogenes, Lupinus albus, Mycoplasma hyorhinis, Mycoplasma pneumoniae, Pasteurella multocida, Saccharomyces cerevisiae, Staphylococcus aureus, Streptomyces coelicolor, Treponema pallidum
Protein: enzymes AtGDPD1-6 and AtGDPDL1-7 [Arabidopsis thaliana]; yqiK (P54527) [Bacillus subtilis]; glpQ (Q45201) [Borrelia hermsii]; glpQ (P09394), ugpQ (P10908) (glpQ (P09394): gene glpQ; ugpQ (P10908): gene ugpQ) [Escherichia coli]; glpQ (Q06282) [Haemophilus influenzae, Haemophilus influenzae DSM 11121]; GDPD5 (Q8WTR4), GPCPD1 (Q9NPB8) (GDPD5 (Q8WTR4): GDE2 (also named GDPD5)) [Homo sapiens]; gene gpdQ [Klebsiella aerogenes]; two isozymes [Lupinus albus]; E0TL71 [Mycoplasma hyorhinis]; MPN_420 (P75367) (MPN420 or GlpQ; gene glpQ, the genome encodes two potential enzymes (MPN420 or GlpQ, and MPN566), although only GlpQ is functional) [Mycoplasma pneumoniae]; glpQ (Q79LP3) [Pasteurella multocida]; GDE1 (Q02979) (gene YPL206c; GDE1 (Q02979): Gde1p; gene YPL110c) [Saccharomyces cerevisiae]; Q99387 (constitutive enzyme) [Staphylococcus aureus]; the genome encodes seven genes that are putative GP-PDEs, GlpQ1-3 and UgpQ1-4 [Streptomyces coelicolor]; glpQ (O30405) [Treponema pallidum]
Natural substrates and products: isozyme GDE2-mediated hydrolysis of the RECK GPI anchor is not a phospholipase D-like hydrolysis, which suggests a different attack of the phosphodiester bond compared to that reported for the other GDE2 substrate sn-glycero-3-phosphocholine [Homo sapiens]; the enzyme catalyzes cleavage of phosphatidylglycerol to diacylglycerol and glycerophosphate [Saccharomyces cerevisiae]; sn-glycero-3-phosphocholine + H2O -> choline + sn-glycerol 3-phosphate [Rattus norvegicus, Saccharomyces cerevisiae, Homo sapiens, Borrelia hermsii]; sn-glycero-3-phosphocholine + H2O -> choline + sn-glycerol 3-phosphate (isozyme At-GDPD1) [Arabidopsis thaliana]; sn-glycero-3-phosphoethanolamine + H2O -> ethanolamine + sn-glycerol 3-phosphate [Rattus norvegicus]; sn-glycero-3-phosphoethanolamine + H2O -> ethanolamine + sn-glycerol 3-phosphate (isozyme At-GDPD1) [Arabidopsis thaliana]; sn-glycero-3-phosphoglycerol + H2O -> glycerol + sn-glycerol 3-phosphate (isozyme At-GDPD1) [Arabidopsis thaliana]; sn-glycero-3-phosphoinositol + H2O -> inositol + sn-glycerol 3-phosphate [Homo sapiens]
Substrates and products: bis(glycerophospho)glycerol + H2O -> ? (low activity) [Escherichia coli]; cardiolipin + H2O -> ? (low activity) [Escherichia coli]; high substrate specificity [Mus musculus, Rattus norvegicus, Homo sapiens]; recombinant isozyme AtGPDPL1 shows limited enzymatic activity toward glycerophosphodiesters [Arabidopsis thaliana]; the enzyme has a broad substrate specificity. It hydrolyzes glycerophosphodiester bonds through its recognition of the glycerophospho moiety, but it does not hydrolyze other types of bonds, such as that of bis(p-nitrophenyl)phosphate. No activity towards phosphatidyl-DL-glycerol or lysophosphatidyl-DL-glycerol [Escherichia coli]; the enzyme has a very broad substrate specificity, it catalyzes the hydrolysis not only of glycerophosphoethanolamine, but also of phosphomonoesters, diesters and triesters, in addition to phosphothiolates. The enzyme can hydrolyze several organophosphates [Klebsiella aerogenes]; the enzyme is active towards more complex substrates, even if their final product is always glycerol 3-phosphate. It hydrolyzes phosphodiester bonds between adjacent glycerol units. Substrates are polyglycerophosphates, such as purified cell-wall teichoic acid, as well as deacylated, unsubstituted lipoteichoic acid, di(glycerophospho)glycerol (deacylated cardiolipin) and mono(glycerophospho)glycerol [Bacillus pumilus, Bacillus pumilus DSM 27]; sn-glycero-3-phospho-L-serine -> L-serine + sn-glycerol 3-phosphate [Escherichia coli]; sn-glycero-3-phosphocholine + H2O -> choline + sn-glycerol 3-phosphate [Arabidopsis thaliana, Escherichia coli]; sn-glycero-3-phosphocholine + H2O -> choline + sn-glycerol 3-phosphate (preferred substrate) [Musca domestica]; sn-glycero-3-phosphocholine + H2O -> choline + sn-glycerol 3-phosphate (the brain enzyme is specific for) [Rattus norvegicus]; sn-glycero-3-phosphoethanolamine + H2O -> ethanolamine + sn-glycerol 3-phosphate [Musca domestica, Escherichia coli]; sn-glycero-3-phosphoglycerol + H2O -> glycerol + sn-glycerol 3-phosphate [Musca domestica, Escherichia coli]; sn-glycero-3-phosphoinositol + H2O -> inositol + sn-glycerol 3-phosphate [Musca domestica, Escherichia coli]; sn-glycero-3-phosphoserine -> serine + sn-glycerol 3-phosphate [Musca domestica]
Metals and ions: Ca2+ (required for activity) [Escherichia coli]; Ca2+ (a calcium atom is chelated by three conserved residues and a glycerol molecule bound in the catalytic groove) [Caldanaerobacter subterraneus subsp. tengcongensis]; Mg2+ (dependent on) [Plasmodium falciparum]; Mg2+ (isozyme At-GDPD1 is Mg2+-dependent) [Arabidopsis thaliana]; the enzyme requires divalent cations for activity [Escherichia coli]
Function: evolution (phylogenetic analysis, overview) [Mus musculus, Rattus norvegicus, Arabidopsis thaliana, Lupinus albus, Streptomyces coelicolor, Bacillus pumilus, Musca domestica, Caldanaerobacter subterraneus subsp. tengcongensis, Homo sapiens, Staphylococcus aureus, Saccharomyces cerevisiae, Haemophilus influenzae, Borrelia hermsii, Treponema pallidum, Pasteurella multocida, Mycoplasma pneumoniae, Mycoplasma hyorhinis, Bacillus subtilis]; evolution (phylogenetic analysis, overview. A common feature of this enzyme family is the presence of the classical triosephosphate isomerase barrel fold) [Thermotoga maritima]; evolution (phylogenetic analysis, overview. Escherichia coli GlpQ and UgpQ possess a significant similarity, suggesting a common evolutionary origin) [Escherichia coli]; evolution (phylogenetic analysis, overview. PfGDPD shows clear homology with bacterial GP-PDEs) [Plasmodium falciparum]; evolution (phylogenetic analysis, overview. The enzyme Pgc1p belongs to the superfamily of phospholipase-C-like enzymes) [Saccharomyces cerevisiae]; evolution (phylogenetic analysis, overview. The enzyme shows a structure unusual for the enzyme family, the T2047enzyme of Agrobacterium tumefaciens forms a hexamer and, in particular, a trimer of dimers, with a channel passing through the center of the assembly) [Agrobacterium tumefaciens]; evolution (phylogenetic analysis, overview. The phosphodiesterase GpdQ is unrelated to the Escherichia coli enzyme UgpQ. The crystal structure of GpdQ emphasizes its difference compared to all other bacterial GP-PDEs with respect to the absence of the conserved triosephosphate isomerase barrel fold in the catalytic site. GpdQ is clustered separately in the phylogenetic tree and appears as a structurally distinct GP-PDE, its secondary structure prediction suggests that it more properly belongs to the alpha/beta-sandwich metallo-dependent phosphoesterase family) [Klebsiella aerogenes]; malfunction (ablating GDE2 expression in the spinal cord using small-interfering RNAs results in the loss of post-mitotic motor neurons and an increase in cell death) [Homo sapiens]; malfunction (deletion of the YPL110c gene leads to the massive accumulation of glycero-3-phosphocholine) [Saccharomyces cerevisiae]; malfunction (deletion of the yqiHIK operon impairs the growth of Bacillus subtilis at high salinity) [Bacillus subtilis]; malfunction (inactivation of gene glpQ results in reduced bacteria growth, loss of hydrogen peroxide production and a complete loss of Mycoplasma pneumoniae cytotoxicity towards HeLa cells) [Mycoplasma pneumoniae]; malfunction (isozyme GDE5 expression down-regulation in several types of skeletal muscle atrophies is induced by aging and denervation) [Homo sapiens]; malfunction (loss-of-function of the plastid-localized isozyme AtGDPD1 induces a decrease of enzyme activity, glycerol 3-phosphate and inorganic phosphate content, and seedling growth rate compared to the wild-type plant) [Arabidopsis thaliana]; absence of the conserved triosephosphate isomerase barrel fold in the catalytic site, the secondary structure shows an alpha/beta-sandwich [Klebsiella aerogenes]; lipoprotein D has enzyme activity similar to other bacterial enzyme, which is modulated by, but not dependent on, its N-terminal lipidation [Pasteurella multocida]; proposal of a mechanism of catalysis through two reaction steps, with the glycerol and the phosphate moieties forming a cyclic phosphate intermediate that is stabilized by the calcium ion [Caldanaerobacter subterraneus subsp. tengcongensis]; the brain enzyme is regionally and developmentally regulated [Rattus norvegicus]; the enzyme TM1621 structure suggests that the biologically relevant form is a monomer composed of 11 beta-strands, 10 alpha-helices and four 310-helices [Thermotoga maritima]; the GP-PDE domain localized at the C terminus [Saccharomyces cerevisiae]; the organism encodes two potential enzymes (MPN420 or GlpQ, and MPN566), although only GlpQ is functional. MPN566 has no enzymatic activity, and inactivation of its gene does not result in any detectable phenotype [Mycoplasma pneumoniae]
Function: physiological function (enzyme Pgc1p controls the phosphatidylglycerol content of the cell membranes by cleavage of phosphatidylglycerol to diacylglycerol and glycerophosphate) [Saccharomyces cerevisiae]; physiological function (isozyme GDE2 is directly linked to cell differentiation, which triggers motor neuron differentiation, and it acts as an osmoregulated enzyme. GDE2 promotion of neurogenesis follows a different molecular mechanism compared to that postulated for GDE2 osmoregulation of kidney cells, overview. GDE2 up-regulation upon retinoic-acid treatment is sufficient to induce neurite formation that is blocked upon GDE2 downregulation by siRNAs. Isozmye GDE2 is involved in the regulation of neuronal transcriptional programs) [Homo sapiens]; physiological function (isozyme GDE5 inhibits skeletal muscle development independent of its enzymatic activity. Isozyme GDE5 expression in brain can contribute to variations in cortical surface area. Decreased isozyme GDE5 expression might represent an adaptation response to counteract the pathology, overview) [Homo sapiens]; physiological function (lipoprotein D is not surface-exposed and is not a virulence factor useful for vaccine design) [Pasteurella multocida]; physiological function (plastid-localized isozyme AtGDPD1 is devoted to the glycerophosphodiester degradation pathway as a source of inorganic phosphate) [Arabidopsis thaliana]; physiological function (the enzyme activity contributes to bacterial pathogenicity, overview. The enzyme has all of the properties necessary for its application as an antigenically active carrier protein for conjugate vaccines, mainly because it is a surface-exposed membrane lipoprotein that is highly conserved among different Haemophilus influenzae strains) [Haemophilus influenzae]; physiological function (the enzyme is considered to be essential during the phase of metamorphosis, when the larvae enter the pupal stage and the organism extensively hydrolyzes its cellular constituents and reassembles the components into the tissues of the adult organism) [Musca domestica]; physiological function (the enzyme is required for glycerol 3-phosphate production starting from deacylated phospholipids. This metabolic pathway appears to contribute to cell proliferation during host infection, which leads to an increased cell density of Borrelia hermsii in the host blood) [Borrelia hermsii]; physiological function (the enzyme is responsible for glycero-3-phosphocholine hydrolysis, which is used as a phosphate source. It might also act by binding potential partners involved in phosphate metabolism) [Saccharomyces cerevisiae]; physiological function (the enzyme might contribute to the damage to the human host cell membranes by Mycoplasma hyorhinis, that is involved in human gastric cancer) [Mycoplasma hyorhinis]; physiological function (the enzyme might have a role in osmoprotection) [Bacillus subtilis]; physiological function (the functional glycerophosphodiester phosphodiesterase also controls the expression of a set of genes that encode lipoproteins, the glycerol facilitator and a metal ion ABC transporter) [Mycoplasma pneumoniae]; physiological function (the primary physiological function of UgpQ is the use of glycerophosphodiesters as a source of phosphate, an activity that is performed more efficiently by UgpQ than by homologue GlpQ. The enzyme might have a role in bacterial pathogenicity) [Escherichia coli]; physiological function (the primary physiological function of UgpQ is the use of glycerophosphodiesters as a source of phosphate, an activity that is performed more efficiently by UgpQ than by homologue GlpQ. The ugp-encoded transport system represents another Escherichia coli transport system for sn-glycerol 3-phosphate) [Escherichia coli]; physiological function (the two isozymes are phosphate-deprivation induced and regulate root hair development and density, suggesting their role in plant acclimation to phosphate deprivation) [Lupinus albus]
Expression: down-regulated (osmotic stress conditions resulting from high salt concentrations cause a decrease in the sioyzme GDE2 mRNA half-life, with the consequent lowering of GDE2 protein levels and a decrease in glycero-3-phosphocholine hydrolysis in transgenic murine mIMCD3 cells) [Homo sapiens]; up-regulated (expression of the UgpQ protein is significantly induced in phosphate-starved wild-type Escherichia coli) [Escherichia coli]; up-regulated (GDE2 up-regulation upon retinoic-acid treatment) [Homo sapiens]; up-regulated (high-salinity growth conditions induce the up-regulation of the transcription of the operon yqiHIK encoding the enzyme) [Bacillus subtilis]; up-regulated (increased enzyme expression in microarray studies under low-phosphate conditions) [Saccharomyces cerevisiae]; up-regulated (salt and osmotic stress induce up-regulation of AtGDPDL genes, while AtGDPDs genes are up-regulated by inorganic phosphate deprivation) [Arabidopsis thaliana]; up-regulated (the isozymes are induced by phosphate deprivation) [Lupinus albus]
Localisation: chloroplast (plastid-localized isozyme AtGDPD1) [Arabidopsis thaliana]; cytoplasm [Saccharomyces cerevisiae, Bacillus subtilis]; cytoplasm (isozymes UgpQ1-4) [Streptomyces coelicolor]; cytosol [Escherichia coli]; extracellular (isozymes GlpQ1-3 are secreted) [Streptomyces coelicolor]; membrane (isozyme GDE2 contains a 43-amino acid intracellular N-terminal region, six transmembrane domains, an intracellular C-terminal domain of 82-amino acid residues and two 13-amino acid intracellular connecting loops between the transmembrane domains) [Homo sapiens]; membrane (membrane fraction, mainly plasma membrane) [Rattus norvegicus]; membrane (the enzyme is a hydrophilic lipoprotein that is also assumed to be anchored by N-terminal lipids to the periplasmic leaflet(s) of the peptidoglycan cytoplasmic membrane, and not to be exposed on the outer membrane of the pathogen) [Treponema pallidum]; membrane (the enzyme is most probably bound to the periplasmic side of the inner or outer membrane) [Borrelia hermsii]; lipoprotein D ís not surface-exposed [Pasteurella multocida]; the enzyme contains a 20-amino acid signal peptide typical of lipoproteins [Haemophilus influenzae]; the enzyme sequence has no signal sequences or hydrophobic motifs common to membrane proteins, but enzyme activity is detected almost exclusively in the membrane fraction [Mycoplasma hyorhinis]; outer membrane (a surface-exposed membrane lipoprotein) [Haemophilus influenzae]; outer membrane (the enzyme resides on the outer leaflet of the outer membrane) [Treponema pallidum]; periplasm [Escherichia coli]
Source tissue: brain (high expression level) [Homo sapiens]; brain (the brain enzyme is regionally and developmentally regulated) [Rattus norvegicus]; kidney [Rattus norvegicus]; larva [Musca domestica]; liver [Rattus norvegicus]; GDE2 is widely expressed, with relative low levels in the kidney and prostate [Homo sapiens]; neuron (mature motor neurons and not in undifferentiated progenitors) [Homo sapiens]; skeletal muscle [Homo sapiens]; uterus (in uterine secretion) [Rattus norvegicus]
Post-translational modification: lipoprotein (a surface-exposed membrane lipoprotein, the enzyme contains a 20-amino acid signal peptide typical of lipoproteins) [Haemophilus influenzae]; lipoprotein (lipoprotein D has enzyme activity similar to other bacterial enzyme, which is modulated by, but not dependent on, its N-terminal lipidation) [Pasteurella multocida]; lipoprotein (the enzyme is a hydrophilic lipoprotein that is also assumed to be anchored by N-terminal lipids to the periplasmic leaflet(s) of the peptidoglycan cytoplasmic membrane) [Treponema pallidum]
Variants: through directed evolution, the activity of GpdQ towards larger and nonphysiological substrates can be enhanced [Klebsiella aerogenes]
Subunits: x * 37000 [Saccharomyces cerevisiae]; x * 27000 [Escherichia coli]; hexamer (the T2047enzyme forms a hexamer as a trimer of dimers, with a channel passing through the center of the assembly) [Agrobacterium tumefaciens]; the GP-PDE domain localized at the C terminus [Saccharomyces cerevisiae]
Molecular weight: 27000 Da (x * 27000) [Escherichia coli]; 37000 Da (x * 37000) [Saccharomyces cerevisiae]; 138000 Da [Saccharomyces cerevisiae]
pH optimum: 7.2 [Musca domestica]; 7.5 [Escherichia coli]; 9 [Escherichia coli]
Crystal structure: crystal structure analysis [Klebsiella aerogenes, Agrobacterium tumefaciens, Caldanaerobacter subterraneus subsp. tengcongensis]; crystal structure analysis of the TM1621 protein [Thermotoga maritima]
Cloning: 13 potential homologues are identified and subdivided into two groups: the first comprising proteins with only one GP-PDE domain or canonical type A enzymes, AtGDPD1-6, and the second including proteins with two putative GP-PDE domains, type B enzymes AtGDPDL1-7 [Arabidopsis thaliana]; constitutive enzyme, transgenic enzyme expression can complement the enzyme UgpQ in a gene ugpQ-deleted strain of Escherichia coli [Staphylococcus aureus]; GDE2, maps to 11q13.4-13.5, and contains 17 exons and 16 introns, overexpression of a the tagged GDE2 in COS-7, HEK-293cells, and in HeLa cell endoplasmic reticulum, as well as at the plasma membrane, depending on cell confluence, with a predominant plasma-membrane localization in confluent [Homo sapiens]; gene glpQ, phylogenetic analysis [Escherichia coli]; gene gpdQ, DNA and amino acid seuence determination and analysis [Klebsiella aerogenes]; gene ugpQ, phylogenetic analysis [Escherichia coli]; gene YPL110c [Saccharomyces cerevisiae]; gene YPL206c [Saccharomyces cerevisiae]; the genome encodes seven genes, glpQ1-3 and ugpQ1-4 [Streptomyces coelicolor]; YqiK is regulated by the same operon yqiHIK as other hydrolytic enzymes [Bacillus subtilis]
Application: diagnostics (the enzyme is used for the serological diagnosis of patients with tick-borne relapsing fever because the presence of antibodies against this spirochete has been detected upon infection, and for the setting-up of molecular and serologic techniques for the diagnosis of relapsing fever borreliosis) [Borrelia hermsii]; drug development (the enzyme might be a promising target for anti-malaria drug development) [Plasmodium falciparum]; environmental protection (the enzyme might be useful in the bioremediation of soil, through the detoxification of organophosphate pesticides and products of the degradation of nerve agents) [Klebsiella aerogenes]; medicine (the enzyme has immunogenic potential as a vaccine. Improvement of the GlpQ-based vaccine formulation, a DNA-based vaccine constructed by fusing Treponema pallidum GlpQ with interleukin-2, using chitosan nanoparticles as the vector, effectively attenuated the development of syphilitic lesions) [Treponema pallidum]
Names used: GDE [Rattus norvegicus]; Gde1p [Saccharomyces cerevisiae]; GDE2 [Homo sapiens]; GDE5 [Homo sapiens]; GDPD5 [Homo sapiens]; GDPD6 [Homo sapiens]; GlpQ [Escherichia coli, Haemophilus influenzae, Treponema pallidum, Pasteurella multocida, Mycoplasma pneumoniae]; GlpQ1 [Streptomyces coelicolor]; GlpQ2 [Streptomyces coelicolor]; GlpQ3 [Streptomyces coelicolor]; glycerophosphodiester phosphodiesterase [Mus musculus, Rattus norvegicus, Saccharomyces cerevisiae, Arabidopsis thaliana, Klebsiella aerogenes, Lupinus albus, Streptomyces coelicolor, Bacillus pumilus, Plasmodium falciparum, Agrobacterium tumefaciens, Thermotoga maritima, Musca domestica, Caldanaerobacter subterraneus subsp. tengcongensis, Escherichia coli, Homo sapiens, Staphylococcus aureus, Haemophilus influenzae, Borrelia hermsii, Treponema pallidum, Pasteurella multocida, Mycoplasma pneumoniae, Mycoplasma hyorhinis, Bacillus subtilis]; GP-PDE [Mus musculus, Rattus norvegicus, Saccharomyces cerevisiae, Arabidopsis thaliana, Klebsiella aerogenes, Lupinus albus, Streptomyces coelicolor, Bacillus pumilus, Plasmodium falciparum, Agrobacterium tumefaciens, Thermotoga maritima, Musca domestica, Caldanaerobacter subterraneus subsp. tengcongensis, Escherichia coli, Homo sapiens, Staphylococcus aureus, Haemophilus influenzae, Borrelia hermsii, Treponema pallidum, Pasteurella multocida, Mycoplasma pneumoniae, Mycoplasma hyorhinis, Bacillus subtilis]; GPCPD1 [Homo sapiens]; GPD [Borrelia hermsii]; GPD protein [Mycoplasma hyorhinis]; GpdQ [Klebsiella aerogenes]; HPD [Haemophilus influenzae]; lipoprotein D [Pasteurella multocida]; MPN420 [Mycoplasma pneumoniae]; PfGDPD [Plasmodium falciparum]; Pgc1p [Saccharomyces cerevisiae]; Protein D [Haemophilus influenzae]; T2047 [Agrobacterium tumefaciens]; TM1621 [Thermotoga maritima]; ttGDD [Caldanaerobacter subterraneus subsp. tengcongensis]; UGP1 [Streptomyces coelicolor]; Ugp2 [Streptomyces coelicolor]; UGP3 [Streptomyces coelicolor]; Ugp4 [Streptomyces coelicolor]; UgpQ [Escherichia coli]; YqiK [Bacillus subtilis]

Cao, M.D.; Doepkens, M.; Krishnamachary, B.; Vesuna, F.; Gadiya, M.M.; Loenning, P.E.; Bhujwalla, Z.M.; Gribbestad, I.S.; Glunde, K. Glycerophosphodiester phosphodiesterase domain containing 5 (GDPD5) expression correlates with malignant choline phospholipid metabolite profiles in human breast cancer (2012), NMR Biomed., 25, 1033-1042.
Organisms: Homo sapiens
Protein: GDPD5 (Q8WTR4)
Natural substrates and products: glycerophosphocholine + H2O -> choline + glycerol-3-phosphate
Function: evolution (the human glycerophosphodiester phosphodiesterase domain (GDPD) containing family consists of 5 isozymes, GDPD1-5); malfunction (the enzyme encoded by glycerophosphodiester phosphodiesterase domain containing 5 is associated with breast cancer malignancy); metabolism (the isozyme GDPD5 is a glycerophosphodiester phosphodiesterase that likely participates in regulating choline phospholipid metabolism in breast cancer, which possibly occurs in cooperation with choline kinase alpha and phosphatidylcholine-specific phospholipase D1)
Source tissue: breast cancer cell (the isozyme GDPD5 is significantly overexpressed in highly malignant estrogen receptor negative compared to weakly malignant estrogen receptor positive human breast cancer cells and breast tumors from patients, GDPD5 expression in tumors and correlation to choline containing metabolite levels, overview); MCF-12A cell (nonmalignant human mammary epithelial cells); MCF-7 cell (estrogen-sensitive weakly metastatic human breast cancer cells); MDA-MB-231 cell (estrogen-independent highly metastatic human breast cancer cells); isozyme GDPD5 is ubiquitously expressed in human tissues
Names used: GDPD5; glycerophosphodiester phosphodiesterase domain containing 5; GPC-PDE

Pedroso, M.M.; Ely, F.; Carpenter, M.C.; Mitic, N.; Gahan, L.R.; Ollis, D.L.; Wilcox, D.E.; Schenk, G. Mechanistic insight from calorimetric measurements of the assembly of the binuclear metal active site of glycerophosphodiesterase (GpdQ) from Enterobacter aerogenes (2017), Biochemistry, 56, 3328-3336 .
Organisms: Klebsiella aerogenes
Substrates and products: the metal-bound hydroxide nucleophile is formed in the resting inactive mononuclear form, which becomes catalytically competent upon binding the second metal ion
Metals and ions: Co2+ (quantification of binding affinity. Metal ions bind to the six-coordinate alpha site of the protein in an entropically driven process with loss of a proton, while binding at the beta site is not detected. Phosphate enhances the metal affinity of the alpha site by increasing the binding entropy and the metal affinity of the beta site by enthalpic (Co) or entropic (Mn) contributions, but no additional loss of protons); Mn2+ (quantification of binding affinity. Metal ions bind to the six-coordinate alpha site of the protein in an entropically driven process with loss of a proton, while binding at the beta site is not detected. Phosphate enhances the metal affinity of the alpha site by increasing the binding entropy and the metal affinity of the beta site by enthalpic (Co) or entropic (Mn) contributions, but no additional loss of protons)
Activators (+): phosphate (the presence of phosphate increases the affinity of the alpha site for Mn(II) by about 30fold and its affinity for Co(II) more than 70fold)
Cloning: expression in Escherichia coli

Wang, F.; Lai, L.; Liu, Y.; Yang, B.; Wang, Y. Expression and characterization of a novel glycerophosphodiester phosphodiesterase from Pyrococcus furiosus DSM 3638 that possesses lysophospholipase D activity (2016), Int. J. Mol. Sci., 17, 831 .
Organisms: Pyrococcus furiosus
Protein: PF2003 (Q8TZI9)
Substrates and products: 1-lysophosphatidylcholine + H2O -> choline + 1-lysophosphatidate (poor substrate in comparison to glycerophosphocholine); 2-lysophosphatidylcholine + H2O -> choline + 2-lysophosphatidate (very poor substrate in comparison to glycerophosphocholine); bis(p-nitrophenyl) phosphate + H2O -> p-nitrophenyl phosphate + p-nitrophenol; glycerophosphocholine + H2O -> choline + glycerol-3-phosphate
Metals and ions: Co2+ (optimum concentration 5 mM); Mn2+ (optimum concentration 5 mM); divalent cation required, best activators are Co2+ and Mn2+. Poor or no activation by Cu2+, Mg2+, Ca2+, Li+, Fe3+, Zn2+; Ni2+ (about 40% of the activity with Co2+ or Mn2+)
Subunits: x * 34059, calculated from sequence
pH optimum: 8.5
pH range: 7-10 (no activity below pH 7.0)
Temperature optimum: 55 °C
Temperature range: 80 °C (almost complete loss of activity)
Thermal stability: 50 °C (half-life 17.6 h); 59.6 °C (melting temperature)
Organic solvents: chloroform (50% v/v, 75% residual activity); dichloromethane (50% v/v, 95% residual activity); diethyl ether (50% v/v, 59% residual activity); Ethyl acetate (50% v/v, 90% residual activity); hexane (50% v/v, 85% residual activity); toluene (50% v/v, 85% residual activity)
Crystal structure: molecular modeling of structure and docking of substrates. Residues Glu44, Asp46, and Glu109 constitute a metal-binding cleft, with a Mg2+ ion bound
Names used: Pf2003

Cornelissen, A.; Sadovskaya, I.; Vinogradov, E.; Blangy, S.; Spinelli, S.; Casey, E.; Mahony, J.; Noben, J.P.; Dal Bello, F.; Cambillau, C.; van Sinderen, D. The baseplate of Lactobacillus delbrueckii bacteriophage Ld17 harbors a glycerophosphodiesterase (2016), J. Biol. Chem., 291, 16816-16827 .
Organisms: Lactobacillus delbrueckii bacteriophage Ld17
Substrates and products: glycerophosphocholine + H2O -> choline + glycerol-3-phosphate
Metals and ions: Ca2+ (optimum activity at 10 mM)
Inhibitors (-): Cd2+ (5 mM, complete loss of activity); Co2+ (5 mM, complete loss of activity); Mn2+ (5 mM, complete loss of activity); Ni2+ (5 mM, complete loss of activity); Zn2+ (5 mM, complete loss of activity)
Function: physiological function (GDPD activity is involved in phage adsorption and/or phage genome injection. The GDPD homotrimer is present in the viral baseplate structure involved in phage-host interaction)
Variants: expression of the individual central GDPD domain alone (48.8 kDa) or this domain in combination with the putative carbohydrate-binding domain (73.8 kDa). Both truncated derivatives have lost more than 98% activity in comparison to the full-length GDPD protein
pH optimum: 8
Temperature optimum: 30-42 °C

Mehra, P.; Giri, J. Rice and chickpea GDPDs are preferentially influenced by low phosphate and CaGDPD1 encodes an active glycerophosphodiester phosphodiesterase enzyme (2016), Plant Cell Rep., 35, 1699-1717 .
Organisms: Cicer arietinum
Protein: LOC101502205 (A0A1S2XQM1) (isoform Gdpd1)
Substrates and products: glycerophosphocholine + H2O -> choline + glycerol-3-phosphate; glycerophosphoethanolamine + H2O -> ethanolamine + glycerol-3-phosphate
Metals and ions: Co2+ (activating at 0.05 mM, higly inhibitory above 5 mM); Mg2+ (optimum activity in presence of 8 mM); enzyme does not strictly depend on the presence of divalent cations
Inhibitors (-): Co2+ (activating at 0.05 mM, higly inhibitory above 5 mM)
Expression: up-regulated (expression is induced by phosphate deficiency)
Localisation: endoplasmic reticulum
Subunits: x * 42880, calculated from sequence
pH optimum: 8
pH range: 5.5-8.5
Temperature optimum: 20 °C
Temperature range: 20-25 °C
Names used: GDPD1

Lidbury, I.D.E.A.; Murphy, A.R.J.; Fraser, T.D.; Bending, G.D.; Jones, A.M.E.; Moore, J.D.; Goodall, A.; Tibbett, M.; Hammond, J.P.; Scanlan, D.J.; Wellington, E.M.H. Identification of extracellular glycerophosphodiesterases in Pseudomonas and their role in soil organic phosphorus remineralisation (2017), Sci. Rep., 7, 2179 .
Organisms: Pseudomonas fluorescens, Pseudomonas fluorescens SBW25, Pseudomonas stutzeri, Pseudomonas stutzeri DSM 4166
Protein: C3JZ29 [Pseudomonas fluorescens, Pseudomonas fluorescens SBW25]
Function: physiological function (GlpQ is essential for growth on glycerolphosphodiesters. Cleavage of glycerophosphorylcholine and its product glycerol 3-phosphate occurs extracellularly allowing other bacteria to benefit from this metabolism) [Pseudomonas stutzeri, Pseudomonas fluorescens]
Localisation: extracellular (strain performs all the catabolic steps of glycerophosphocholine metabolism extracellularly) [Pseudomonas stutzeri, Pseudomonas fluorescens]
Names used: GlpQ [Pseudomonas stutzeri, Pseudomonas fluorescens]; PFLU4789 [Pseudomonas fluorescens]; PSTAA_4169 [Pseudomonas stutzeri]